JJJ3 (SGD:S000003858)
Organism: Saccharomyces cerevisiae S288C
Type: Gene Ontology causal activity model

Annotated activities:
- JJJ3 has ferrous iron binding [direct assay: PMID 22367199]
- JJJ3 acts in protein histidyl modification to diphthamide [mutant phenotype: PMID 15485916]
- JJJ3 has zinc ion binding [automatically integrated combinatorial: PMID 30358795]
Other statements:
- JJJ3 (located in cytoplasm) [high throughput direct assay: PMID 14562095]
- JJJ3 (located in nucleus) [high throughput direct assay: PMID 14562095]